Coenzyme A biosynthesis in Bacteroides fragilis (strain YCH46)

Class: Cofactor biosynthesis

Sub-pathway: CoA from (R)-pantothenate
Step 1 of 5: Type III pantothenate kinase, gene coaX (BF1072), UniProt Q64XF4, EC 2.7.1.33
  (R)-pantothenate + ATP = (R)-4'-phosphopantothenate + ADP + H(+) [RHEA:16373]
  Cofactors: NH4(+), K(+)
  Location: Cytoplasm
  Evidence for the pathway: by sequence model
Step 4 of 5: Phosphopantetheine adenylyltransferase, gene coaD (BF4546), UniProt Q64MK4, EC 2.7.7.3
  (R)-4'-phosphopantetheine + ATP + H(+) = 3'-dephospho-CoA + diphosphate [RHEA:19801]
  Cofactors: Mg(2+)
  Location: Cytoplasm
  Function: Reversibly transfers an adenylyl group from ATP to 4'-phosphopantetheine, yielding dephospho-CoA (dPCoA) and pyrophosphate.
  Evidence for the pathway: by sequence model
Step 5 of 5: Dephospho-CoA kinase, gene coaE (BF1202), UniProt Q64X24, EC 2.7.1.24
  3'-dephospho-CoA + ATP = ADP + CoA + H(+) [RHEA:18245]
  Location: Cytoplasm
  Function: Catalyzes the phosphorylation of the 3'-hydroxyl group of dephosphocoenzyme A to form coenzyme A.
  Evidence for the pathway: by sequence model
